Regulon: EutR regulon
Organism: Roseovarius nubinhibens ISM
Source: RegPrecise 3
Regulator type: Transcription factor
Size: 8 genes in 2 operons
Method: comparative genomics reconstruction; positions are relative to the first gene's start codon
Biological process: Ethanolamine utilization
Effector: Ethanolamine
Regulator family: RpiR
Regulator locus tag: ISM_11450
Regulog: EutR - Rhodobacterales

Regulated operons:
Operon eutA-eutQ-eutM-eutP-eutB-eutX-eutY
  Site: TGTGAAAACATTTTTTCAAA at -62 (score 5.8)
  eutA (ISM_11445): COG3931: Predicted N-formylglutamate amidohydrolase
  eutQ (ISM_11440): TRAP-type ethanolamine transport system, small permease component
  eutM (ISM_11435): TRAP-type ethanolamine transport system, large permease component
  eutP (ISM_11430): TRAP-type ethanolamine transport system, periplasmic component
  eutB (ISM_11425): glutamine synthetase family protein
  eutX (ISM_11420): Aldehyde dehydrogenase (EC 1.2.1.3)
  eutY (ISM_11415): Alcohol dehydrogenase (EC 1.1.1.1)
Operon eutR
  Site: TTTGAAAAAATGTTTTCACA at -109 (score 5.8)
  eutR (ISM_11450): Transcriptional regulator of ethanolamine utilization, RpiR family
